A drug

Properties:
Component: Olmesartan medoxomil, Hydrochlorothiazide

Efficacy:
Antihypertensive

Diseases:
Hypertension

Interactions:
DDI search

Class:
Cardiovascular agent
DG01925  Renin-angiotensin system inhibitor
DG03231  Antihypertensive

Name of this drug: Olmesartan medoxomil and hydrochlorothiazide
KEGG drug D10284
Also called: Benicar hct (TN)

Products:
OLMESARTAN MEDOXOMIL AND HYDROCHLOROTHIAZIDE (A-S Medication Solutions), OLMESARTAN MEDOXOMIL AND HYDROCHLOROTHIAZIDE (A-S Medication Solutions), OLMESARTAN MEDOXOMIL AND HYDROCHLOROTHIAZIDE (A-S Medication Solutions), OLMESARTAN MEDOXOMIL AND HYDROCHLOROTHIAZIDE (A-S Medication Solutions), OLMESARTAN MEDOXOMIL AND HYDROCHLOROTHIAZIDE (A-S Medication Solutions), OLMESARTAN MEDOXOMIL AND HYDROCHLOROTHIAZIDE (A-S Medication Solutions), OLMESARTAN MEDOXOMIL AND HYDROCHLOROTHIAZIDE (A-S Medication Solutions), OLMESARTAN MEDOXOMIL AND HYDROCHLOROTHIAZIDE (A-S Medication Solutions), OLMESARTAN MEDOXOMIL AND HYDROCHLOROTHIAZIDE (A-S Medication Solutions), OLMESARTAN MEDOXOMIL AND HYDROCHLOROTHIAZIDE (A-S Medication Solutions), OLMESARTAN MEDOXOMIL AND HYDROCHLOROTHIAZIDE (Accord Healthcare), OLMESARTAN MEDOXOMIL AND HYDROCHLOROTHIAZIDE (Alembic Pharmaceuticals Limited), OLMESARTAN MEDOXOMIL AND HYDROCHLOROTHIAZIDE (Alembic Pharmaceuticals), OLMESARTAN MEDOXOMIL AND HYDROCHLOROTHIAZIDE (Ascend Laboratories), OLMESARTAN MEDOXOMIL AND HYDROCHLOROTHIAZIDE (Aurobindo Pharma Limited), OLMESARTAN MEDOXOMIL AND HYDROCHLOROTHIAZIDE (Bryant Ranch Prepack), OLMESARTAN MEDOXOMIL AND HYDROCHLOROTHIAZIDE (Bryant Ranch Prepack), OLMESARTAN MEDOXOMIL AND HYDROCHLOROTHIAZIDE (Bryant Ranch Prepack), OLMESARTAN MEDOXOMIL AND HYDROCHLOROTHIAZIDE (Bryant Ranch Prepack), OLMESARTAN MEDOXOMIL AND HYDROCHLOROTHIAZIDE (Bryant Ranch Prepack), OLMESARTAN MEDOXOMIL AND HYDROCHLOROTHIAZIDE (Bryant Ranch Prepack), OLMESARTAN MEDOXOMIL AND HYDROCHLOROTHIAZIDE (Bryant Ranch Prepack), OLMESARTAN MEDOXOMIL AND HYDROCHLOROTHIAZIDE (Bryant Ranch Prepack), OLMESARTAN MEDOXOMIL AND HYDROCHLOROTHIAZIDE (Bryant Ranch Prepack), OLMESARTAN MEDOXOMIL AND HYDROCHLOROTHIAZIDE (Camber Pharmaceuticals), OLMESARTAN MEDOXOMIL AND HYDROCHLOROTHIAZIDE (Lifestar Pharma LLC), OLMESARTAN MEDOXOMIL AND HYDROCHLOROTHIAZIDE (Macleods Pharmaceuticals Limited), OLMESARTAN MEDOXOMIL AND HYDROCHLOROTHIAZIDE (NorthStar RxLLC), OLMESARTAN MEDOXOMIL AND HYDROCHLOROTHIAZIDE (REMEDYREPACK), OLMESARTAN MEDOXOMIL AND HYDROCHLOROTHIAZIDE (REMEDYREPACK), OLMESARTAN MEDOXOMIL AND HYDROCHLOROTHIAZIDE (REMEDYREPACK), OLMESARTAN MEDOXOMIL AND HYDROCHLOROTHIAZIDE (Solco Healthcare US), OLMESARTAN MEDOXOMIL-HYDROCHLOROTHIAZIDE (Novadoz Pharmaceuticals LLC)

Classification:
Anatomical Therapeutic Chemical (ATC) classification > C CARDIOVASCULAR SYSTEM > C09 AGENTS ACTING ON THE RENIN-ANGIOTENSIN SYSTEM > C09D ANGIOTENSIN II RECEPTOR BLOCKERS (ARBs), COMBINATIONS > C09DA Angiotensin II receptor blockers (ARBs) and diuretics > C09DA08 Olmesartan medoxomil and diuretics
USP drug classification > Cardiovascular Agents > Cardiovascular Agents, Combinations > Hydrochlorothiazide/ Olmesartan Medoxmil
Drug groups > Cardiovascular agent > DG01925  Renin-angiotensin system inhibitor
Drug groups > Cardiovascular agent > DG03231  Antihypertensive
Drug classes > Cardiovascular agent > DG03231  Antihypertensive

Comment:
ATC code: C09DA08
Product: D10284<US>

Cross-references:
PubChem: 163312315
